Reaction: CMP + GQ1b (homo sapiens) = CMP-N-acetyl-beta-neuraminate + GT1a (homo sapiens)
Not balanced or not checked.

The same reaction in each source database:
- BiGG: CMP C9H12N3O8P + H+ + GQ1b (homo sapiens) = CMP-N-acetylneuraminate + GT1a (homo sapiens)

Names: Alpha-N-Acetylneuraminate Alpha-2, 8-Sialyltransferase

Source identifiers: BiGG HMR_0854
MetaNetX MNXR158386
